Organism: Aromatoleum aromaticum (strain DSM 19018 / LMG 30748 / EbN1) (Azoarcus sp. (strain EbN1))

Member: tRNA-cytidine(32) 2-sulfurtransferase, gene ttcA (AZOSEA19020), UniProt Q5P3T7, EC 2.8.1.-
  cytidine(32) in tRNA + S-sulfanyl-L-cysteinyl-[cysteine desulfurase] + AH2 + ATP => 2-thiocytidine(32) in tRNA + L-cysteinyl-[cysteine desulfurase] + A + AMP + diphosphate + H(+) [RHEA:57048]
  Cofactors: Mg(2+), [4Fe-4S] cluster
  Location: Cytoplasm
  Evidence for the pathway: by sequence model

Pathway: tRNA modification in Aromatoleum aromaticum (strain DSM 19018 / LMG 30748 / EbN1) (Azoarcus sp. (strain EbN1)).
